A KEGG ortholog group

Pathways
* Cell cycle (map04110)
* Cell cycle - yeast (map04111)
* Meiosis - yeast (map04113)

Diseases
* Holoprosencephaly (H00267)
* Autosomal dominant intellectual developmental disorder (H00773)
* Mullegama-Klein-Martinez syndrome (H02582)

Functional classification
* KEGG Orthology (KO) > Brite Hierarchies > Protein families: genetic information processing > Chromosome and associated proteins
* Chromosome and associated proteins > Eukaryotic type > Sister chromatid cohesion proteins > Cohesin complex

The ortholog described above: cohesin complex subunit SA-1/2
KEGG ortholog K06671
Symbol: STAG1_2, SCC3, IRR1

Genes in model organisms
* Homo sapiens (human): STAG1, STAG2
* Mus musculus (house mouse): Stag1, Stag2
* Drosophila melanogaster (fruit fly): SA2, SA1
* Caenorhabditis elegans (nematode): scc-3
* Saccharomyces cerevisiae (budding yeast): IRR1
* Arabidopsis thaliana (thale cress): SCC3
* Rattus norvegicus (rat): Stag2, Stag1
* Danio rerio (zebrafish): si:ch211-269e2.1, stag2b, stag1b, stag1a, stag2a
* Schizosaccharomyces pombe (fission yeast): psc3
* Oryza sativa japonica (Japanese rice): 4338016

References
* Prieto I et al. STAG2 and Rad21 mammalian mitotic cohesins are implicated in meiosis. EMBO Rep 3:543-50 (2002) doi:10.1093/embo-reports/kvf108
